A lipid-related gene of Escherichia coli K-12 (LIPID MAPS Proteome Database).

Summary: Mg(2+) stimulon-PhoPQ regulon. [More information is available at EcoGene: EG13637]. Regulation has been described . [More information is available at EcoCyc: G6312].
Similarity: Belongs to the lambda phage bor family. {ECO:0000305}.
Subcellular Location: Cell membrane {ECO:0000305}; Lipid-anchor {ECO:0000305}.
Domains: Lambda_Bor

Together, these records describe borD, DLP12 prophage; putative lipoprotein (Escherichia coli K-12).